Organism: Mus musculus
Assembly: Heterotetramer

Components:
- the complex Laminin-111 complex (CPX-3008)
- Nid1 (Nidogen-1, UniProt P10493)

All protein subunits: Lama1, Lamb1, Lamc1, Nid1
PDB structures: 1NPE
Evidence: biological system reconstruction evidence based on inference from background scientific knowledge used in manual assertion (ECO:0005547)
References: PMID 25387007, PMID 7556571, PMID 24727304, PMID 1350783, PMID 3109910

Complex: Laminin111-nidogen complex
Complex Portal accession: CPX-1281
Also called: Laminin-entactin complex; Laminin111-nidogen1 complex; Laminin-nidogen complex

An extracellular matrix complex responsible for basement membrane stabilization and cell-matrix adhesion. Crosslinking of the nidogen subunit from one complex to a laminin arm of a second by tissue transglutaminases forms large assemblies. Facilitates cell adhesion by binding collagens (e.g. collagen type I, CPX-2956 or collagen type IV, CPX-2959) and integrins (e.g. alpha3beta1, CPX-3117 or alphavbeta3, CPX-3035). May modify type I collagen scaffolds and thereby enhance myotube formation.

Properties: Nidogen binds laminin epidermal-growth-factor-like (LE) modules via its six-bladed beta-propeller domain. Laminin-gamma1 Asn-835 is crucial for this interaction. The complex binds cell membrane proteins (e.g. integrins) via the nidogen subunit and the long arm of the laminin complex.

Gene Ontology: regulation of basement membrane organization (GO:0110011); calcium ion binding (GO:0005509); protein complex involved in cell-matrix adhesion (GO:0098637); basement membrane (GO:0005604); positive regulation of muscle cell differentiation (GO:0051149); positive regulation of cell adhesion (GO:0045785); positive regulation of integrin-mediated signaling pathway (GO:2001046); collagen binding (GO:0005518); integrin binding (GO:0005178); extracellular matrix structural constituent (GO:0005201)